Compound: trans-Zeatin riboside triphosphate
KEGG compound C16428

[Properties]
- Formula: C15H24N5O14P3
- Exact mass: 591.0533
- Mol weight: 591.30

[Reactions]
- Isopentenyladenosine-5'-triphosphate + [Reduced NADPH---hemoprotein reductase] + Oxygen <=> trans-Zeatin riboside triphosphate + [Oxidized NADPH---hemoprotein reductase] + H2O (R08053)
- trans-Zeatin riboside triphosphate + H2O <=> trans-Zeatin riboside diphosphate + Orthophosphate (R08063)

[Pathways]
- Zeatin biosynthesis (map00908)
- Metabolic pathways (map01100)
- Biosynthesis of secondary metabolites (map01110)

[Cross-references]
- PubChem: 47205725
- ChEBI: 71938
- J-GLOBAL: J2.802.624B
